Fabp4: innate immunity interactions
Curated in InnateDB. Organism: Mus musculus.

- Med1 interacts with Fabp4 (physical association; Fabp4 dna). chromatin immunoprecipitation assay, brown adipose tissue, PMID 25644604